MNXR170852: reaction in the MetaNetX namespace

Reaction: AH2 (MNXM1105763) + S-(methylsulfanyl)glutathione (MNXM746459) = A (MNXM35) + glutathione (MNXM490899) + methanethiol (MNXM652)
Not balanced or not checked.

The same reaction in each source database:
- Rhea 57092: S-(methylsulfanyl)glutathione + AH2 = methanethiol + glutathione + A
